Target: TMCO1
Organism: Homo sapiens
Identifier: Q9UM00
Protein name: Calcium load-activated calcium channel

Regulation collected from pathway and interaction resources:
1. AR (Androgen receptor) regulates transcription of TMCO1 [HTRIdb; PMID 20610535]

Intercellular roles and location: intracellular, peripheral, transmembrane, transmembrane predicted